CTP biosynthesis via de novo pathway in Geotalea daltonii (strain DSM 22248 / JCM 15807 / FRC-32) (Geobacter daltonii)

Class: Pyrimidine metabolism

Sub-pathway: CTP from UDP
Step 2 of 2: CTP synthase, gene pyrG (Geob_2273), UniProt B9M9Q5, EC 6.3.4.2
  UTP + L-glutamine + ATP + H2O = CTP + L-glutamate + ADP + phosphate + 2 H(+) [RHEA:26426]
  L-glutamine + H2O = L-glutamate + NH4(+) [RHEA:15889]
  UTP + NH4(+) + ATP = CTP + ADP + phosphate + 2 H(+) [RHEA:16597]
  Regulation: Allosterically activated by GTP, when glutamine is the substrate; GTP has no effect on the reaction when ammonia is the substrate. The allosteric effector GTP functions by stabilizing the protein conformation that binds the tetrahedral intermediate(s) formed during glutamine hydrolysis. Inhibited by the product CTP, via allosteric rather than competitive inhibition.
  Evidence for the pathway: by sequence model
